MNXR155163: Transport by Ent1/Ent2 into Extracellular Space

Reaction: L-erythro-7,8-dihydrobiopterin (MNXM723641) [side 1] = L-erythro-7,8-dihydrobiopterin (MNXM723641) [side 2]
Mass and charge balanced. Transport between compartments.

The same reaction in each source database:
- BiGG CE2705t (Transport by Ent1/Ent2 into Extracellular Space): 7,8-Dihydrobiopterin [cytosol] = 7,8-Dihydrobiopterin [extracellular]
- BiGG EX_CE2705_e (Exchange of Quinonoid Dihydrobiopterin): 7,8-Dihydrobiopterin [model boundary] = 7,8-Dihydrobiopterin [extracellular]
- ModelSEED rxn29880 (TRANS-RXNBWI-115444.ce): BIOPTERIN [outside] = BIOPTERIN [inside]
- VMH CE2705t: quinonoid dihydrobiopterin [extracellular] => quinonoid dihydrobiopterin [cytosol]
